telomeric repeat-binding factor 2-interacting protein 1
KEGG ortholog K11113
Symbol: TERF2IP, RAP1

[Functional classification]
KEGG Orthology (KO) > Brite Hierarchies > Protein families: genetic information processing > DNA replication proteins
DNA replication proteins > Eukaryotic type > DNA Replication Termination Factors > Telomere proteins > Shelterin complex

[Genes in model organisms]
Homo sapiens (human): TERF2IP
Mus musculus (house mouse): Terf2ip
Rattus norvegicus (rat): Terf2ip
Danio rerio (zebrafish): terf2ip

[References]
de Lange T. Shelterin: the protein complex that shapes and safeguards human telomeres. Genes Dev 19:2100-10 (2005) PMID:16166375
